Relations of Homo sapiens NADK in KEGG, through Pathway Commons
Pathway Commons derived these pairs by rule from the database's reactions. Any PMIDs belong to those reactions, and may not test the pair.

NADK catalyses a step that follows the step catalysed by ENTPD2; ENTPD3; NUDT2 [PMID 7767787, 9479504].
NADK catalyses a step that precedes the step catalysed by ADCY3; AK3; ENTPD2; ENTPD3 [PMID 11594753].